MNXR103444: Rubredoxin oxidoreductase

Reaction: NADH + 2 Rubredoxin oxidized = 2 Rubredoxin reduced + NAD(+)
Not balanced or not checked.

The same reaction in each source database:
- BiGG RDXR (Rubredoxin oxidoreductase): H+ + Nicotinamide adenine dinucleotide + 2 Rubredoxin reduced = Nicotinamide adenine dinucleotide - reduced + 2 Rubredoxin oxidized
